MNXR108435: blasticidin-S aminohydrolase

Reaction: H(+) (MNXM1) + blasticidin S (MNXM736289) + H2O (WATER) = deaminohydroxyblasticidin S (MNXM4563) + NH4(+) (MNXM729302)
Mass and charge balanced.
EC numbers: 3.5.4.23 (blasticidin-S deaminase)

The same reaction in each source database:
- KEGG R03800 (blasticidin-S aminohydrolase): Blasticidin S + H2O <=> Deaminohydroxyblasticidin S + Ammonia
- MetaCyc BLASTICIDIN-S-DEAMINASE-RXN: H+ + blasticidin S + H2O = deaminohydroxyblasticidin S + ammonium
- Rhea 10148: blasticidin S + H2O + H(+) = deaminohydroxyblasticidin S + NH4(+)
- ModelSEED rxn02694 (Blasticidin-S aminohydrolase; R03800; blasticidin-S aminohydrolase; blasticidin-S deaminase): H2O + H+ + Blasticidin S = NH3 + Deaminohydroxyblasticidin S
- ModelSEED rxn19239 (blasticidin-S deaminase; BLASTICIDIN-S-DEAMINASE-RXN.c; Blasticidin-S aminohydrolase; blasticidin-S aminohydrolase): H2O + H+ + Blasticidin S = NH3 + Deaminohydroxyblasticidin S
